ALDH1A3: pathway-derived functional interactions
Reactome functional interaction network. Organism: Homo sapiens.

- ALDH1A3 is acted on by [expression control] EP300, TP53.